Polypeptide chain elongation in Clostridium botulinum (strain ATCC 19397 / Type A)

Class: Protein biosynthesis

Member: Elongation factor P, gene efp (CLB_1834), UniProt A7FUV2
  Location: Cytoplasm
  Function: Involved in peptide bond synthesis. Stimulates efficient translation and peptide-bond synthesis on native or reconstituted 70S ribosomes in vitro. Probably functions indirectly by altering the affinity of the ribosome for aminoacyl-tRNA, thus increasing their reactivity as acceptors for peptidyl transferase.
  Evidence for the pathway: by sequence model
